AQP9: innate immunity interactions
Curated in InnateDB. Organism: Homo sapiens.

- AQP9 interacts with FATE1 (physical association). two hybrid, PMID 25416956